Oxidative phosphorylation in Cyanidium caldarium (Red alga)

Class: Energy metabolism

Member: Cytochrome c oxidase subunit 1, gene COX1, UniProt P48867, EC 7.1.1.9
  4 Fe(II)-[cytochrome c] + O2 + 8 H(+)(in) => 4 Fe(III)-[cytochrome c] + 2 H2O + 4 H(+)(out) [RHEA:11436]
  Cofactors: heme, Cu cation
  Location: Mitochondrion inner membrane; Multi-pass membrane protein
  Evidence for the pathway: by similarity
